Automatic matches of the figure's words to Homo sapiens gene names (unchecked): CPZ, CD86, IL6, MOG, OLIG2, IL18, IL10
Automatic matches of the figure's words to Mus musculus gene names (unchecked): Cpz, Cd86, Il1, Il6, Mog, Il18, Il10

Caption: Mechanism of ZGW intervention in MS, ZGW ameliorates MS by suppressing microglial activation and M1 polarization via modulation of the MAPK signaling pathway, thereby promoting remyelination
Paper: Zuo Gui Wan Promotes Remyelination in Multiple Sclerosis by Attenuating MAPK-Mediated Microglial M1 Polarization, an Integrated Network Pharmacology and Experimental Validation Study. Peiyuan Zhao, et al. J Inflamm Res. 2026;19(NA). PMC13022922, F9
Pathway figure: Zuo Gui Wan Promotes Remyelination in Multiple Sclerosis by Attenuating MAPK-Mediated Microglial M1 Polarization, an Integrated Network Pharmacology and Experimental Validation Study
